caprylic aldehyde
Mus musculus, Comparative Toxicogenomics Database, MeSH C031639

Caprylic aldehyde results in increased activity of protein:
- Or1a1b (PMID 15598656)
